# Bach1 (BTB and CNC homology 1, basic leucine zipper transcription factor 1)

Organism: Mus musculus
Source: PhosphoSitePlus regulatory sites

Modified sites with a known effect (1):
- Y486 phosphorylation: LEIGNYDyVSEPQQE | function: molecular association, regulation; intracellular localization | process: transcription, altered | protein binding: Exportin-1 (induced) | PMID 19897490

Protein type: DNA-binding; Transcription factor
UniProt: P97302
